3-oxo-5beta-steroid (Homo sapiens): relations recorded in HumanCyc
These relations were computed from reaction records, so a cited paper may support only one of the underlying steps.

3-oxo-5beta-steroid is used to produce 3-oxo-Delta(4) steroid; hydrogen donor.
3-oxo-5beta-steroid reacts with acceptor.